Cell Death-Related Ubiquitin Modifications in Inflammatory Syndromes: From Mice to Men
Cell Death-Related Ubiquitin Modifications in Inflammatory Syndromes: From Mice to Men. Nieves Peltzer, et al. Biomedicines. 2022 Jun;10(6):1436. PMC9219782, F1

TNFR1-induced-signalling pathway. Cartoon depicting the TNFR1-induced-signalling pathway. Upon binding of TNF to TNFR1, a membrane-bound complex referred to as complex-I forms. This complex is characterised by the presence of adaptor proteins (e.g., TRADD, TRAF2, SPATA2, TAB1/2 and NAP1/TANK1), E3 ligases (e.g., cIAP1/2 and LUBAC), which conjugate poly-ubiquitin chains of different topology (i.e., K63, K48, K11 and M1) to different proteins of the complex, the deubiquitinases (DUBs) A20 and CYLD, and protein kinases such as RIPK1, IKK1/2, TAK1 and TBK1/IKKε. Complex-I promotes the activation of NF-κB and MAPKs that in turn mediate the expression of pro-survival as well as pro-inflammatory genes. Under certain circumstances, a secondary cytoplasmic complex originates in the cytosol from complex-I, referred to as complex-II. This complex is composed of FADD, cFLIP, Caspase-8, RIPK1 and RIPK3. Caspase-8 can trigger apoptosis via activation of Caspase-3 or, in some cell type, pyroptosis, via cleavage of Gasdermin D. Upon Caspase-8 inhibition by the means of synthetic- or viral-encoded caspase inhibitor, RIPK1 activates RIPK3 that in turn phosphorylates MLKL that undergoes activation and executes necroptosis. Of note, OTULIN, XIAP and MK2, have important regulatory functions in the TNFR1-signalling pathway, despite they are not directly recruited to complex-I or complex-II. OTULIN regulates the availability of the LUBAC components for their recruitment to complex-I. XIAP controls RIPK1 ubiquitination status outside complex-II and potentially its cytotoxic activity. MK2, by phosphorylating RIPK1, modulates its killing activity.

Possible Homo sapiens genes, matched automatically to the figure's text: SPATA2, CYLD, RIPK1, TRAF2, TRADD, TNF, TAB2, TAB1, TBK1, XIAP, OTULIN, GSDMD, FADD, CASP3, RIPK3, MLKL
Possible Mus musculus genes, matched automatically to the figure's text: Spata2, Cyld, Ripk1, Traf2, Tradd, Tnf, Tab2, Tab1, Tbk1, Xiap, Otulin, Gsdmd, Fadd, Ripk3, Mlkl
